# Ehlers-Danlos syndrome type 1
Organism: Homo sapiens
Source: DisGeNet, disease

Members (3):
COL1A1, COL5A1, COL5A2